microRNA: rno-miR-21-3p
Species: Rattus norvegicus
Database: miRTarBase
Content: experimentally tested microRNA to target interactions; genes are those of the organism named

Repressed targets with strong evidence (4):
- Cadm1 (cell adhesion molecule 1): Immunohistochemistry, Luciferase reporter assay, qRT-PCR, Western blot; PMID 28335740
- Fshb (follicle stimulating hormone subunit beta): Luciferase reporter assay; PMID 28402262
- Pten (phosphatase and tensin homolog): qRT-PCR, Western blot; PMID 27803763
- Tgfb1 (transforming growth factor, beta 1): Luciferase reporter assay, Immunofluorescence, qRT-PCR, Flow cytometry; PMID 32507001
